NAD(+) biosynthesis in Anaeromyxobacter dehalogenans (strain ATCC BAA-258 / DSM 21875 / 2CP-1)

Class: Cofactor biosynthesis

Sub-pathway: deamido-NAD(+) from nicotinate D-ribonucleotide
Step 1 of 1: Probable nicotinate-nucleotide adenylyltransferase, gene nadD (A2cp1_1549), UniProt B8J538, EC 2.7.7.18
  nicotinate beta-D-ribonucleotide + ATP + H(+) = deamido-NAD(+) + diphosphate [RHEA:22860]
  Evidence for the pathway: by sequence model
